One subsystem of OptFlux repository model iCM925, a genome-scale metabolic model of an organism that the file does not name: 3 reactions and 4 genes.

1. Adenylosuccinate synthase, EC 6.3.4.4
   asp-L + gtp + imp → dcamp + gdp + 2 h + pi  (cytoplasm)
   Genes: Cbei_2082 or Cbei_5074

2. ADSL1
   dcamp → amp + fum  (cytoplasm)
   Genes: Cbei_1221

3. Glutamine phosphoribosyldiphosphate amidotransferase, EC 2.4.2.14
   gln-L + h2o + prpp → glu-L + ppi + pram  (cytoplasm)
   Genes: Cbei_1056

Genes: Cbei_1221, Cbei_2082, Cbei_5074, Cbei_1056

Subsystem: Alanine, aspartate and glutamate metabolism /// Purine metabolism